Organism: Homo sapiens
Source: HumanCellMap, localization

Members (211):
- AAAS, ABCB7, ABCD1, ABCD3, ACAA1, ACAD11, ACBD4, ACBD5, ACOT8, ACOX1, ACSL4, AKAP1, ALG5, ANKRD13C, APOL2, ARF1, ARF4, ARF5, ARMC10, ARMCX2, ARMCX3, ARMCX4, ATAD1, ATG2B, ATXN3, B3GALT6, BAX, BCL2L13, BNIP3, BNIP3L, C18orf32, CAT, CDC16, CDC23, CDKN2A, CEPT1, CISD1, COMTD1, CYB5B, CYB5R1, CYB5R3, DECR2, DERL1, DHRS1, DHRS4, DNAAF5, DNM1L, DPY19L3, ECI2, EHHADH
- ERN1, EXD2, FAM177A1, FANCD2, FANCI, FAR1, FAR2, FBXL4, FKBP8, FUNDC1, FUNDC2, FYN, GAPDH, GK, GNPAT, GPAM, GSTK1, HACL1, HK1, HK2, HSD17B11, HSD17B4, HSDL1, HUWE1, IPO5, IQCB1, LONP2, LRRC41, MAOA, MARCHF5, MAVS, MDN1, MFF, MFN1, MFN2, MIEF1, MIEF2, MIGA1, MIGA2, MLX, MMS19, MTARC1, MTARC2, MTCH1, MTCH2, MTFR1, MTFR1L, MTFR2, MTX1, MTX2
- MTX3, MUL1, MYO19, NAMPT, NCAPD2, NCAPG2, NME1, NME3, NT5C3A, NUBP2, NUDT12, OCIAD1, OCIAD2, ORC4, PELO, PEX1, PEX11A, PEX11B, PEX12, PEX13, PEX14, PEX16, PEX19, PEX3, PEX5, PEX6, PGS1, PHYH, PIK3AP1, PLD6, PPM1B, PRKAR2A, PRKAR2B, PRKCD, PRKCH, PRKCQ, PRKDC, PRR11, PTRH2, QSOX2, RAB14, RAB18, RAB1A, RAB1B, RAB21, RAB22A, RAB24, RAB27B, RAB2A, RAB31
- RAB34, RAB3B, RAB6A, RAB6B, RAB7A, RAB8A, RAB8B, RANBP6, RAP1A, RHOT1, RHOT2, RMDN2, RMDN3, RPGR, SAR1A, SAR1B, SARM1, SCP2, SGPL1, SKIC3, SLC25A17, SLC25A4, SLC25A46, STK25, STX17, SURF4, TDRKH, TECR, TELO2, TM9SF3, TMEM135, TMEM263, TMEM33, TMEM43, TMEM97, TNPO1, TNPO3, TOMM20, TOMM22, TOMM40, TOMM5, TOMM70, TRABD, TRAK1, TRAK2, TTC28, TTI1, TYSND1, UBE3A, UBE3C
- USP30, USP9X, VDAC1, VPS13A, VPS13D, WHAMM, WSB2, XPO1, XPO7, XPOT, ZMPSTE24

Category: mitochondrial outer membrane